Cadherin-11 (gene CDH11, UniProt P55287, HMDBP07505, locus 16q22.1); also called OB-cadherin, OSF-4, Osteoblast cadherin

Organism: Homo sapiens
Location: Cell membrane; Single-pass type I membrane protein
General function: Involved in calcium ion binding
Specific function: Cadherins are calcium dependent cell adhesion proteins. They preferentially interact with themselves in a homophilic manner in connecting cells; cadherins may thus contribute to the sorting of heterogeneous cell types
Domains: Cadherin (PF00028), Cadherin_C (PF01049)

Associated metabolites:
Calcium

Gene Ontology:
Component: cell part; membrane; plasma membrane
Function: ion binding; cation binding; metal ion binding; binding; calcium ion binding
Process: cellular process; cell adhesion; cell-cell adhesion; homophilic cell adhesion

References:
PMID 14702039, PMID 15616553, PMID 7982033, PMID 8163513, PMID 2059658, PMID 15026324